Catalytic Reductive Alcohol Etherifications with Carbonyl‐Based Compounds or CO2 and Related Transformations for the Synthesis of Ether Derivatives
Catalytic Reductive Alcohol Etherifications with Carbonyl‐Based Compounds or CO2 and Related Transformations for the Synthesis of Ether Derivatives. Carles Lluna‐Galán, et al. ChemSusChem. 2021 Sep 20;14(18):3744-3784. PMC8518999, S35

Top: catalytic etherification of alcohols with CO2/H2 into dialkoxymethane ethers. TONs were determined by 1H NMR spectroscopy. [a] TON was determined by GC. Bottom: reaction pathway for the DMM production from CO2/H2/MeOH.

Automatic matches of the figure's words to Homo sapiens gene names (unchecked): ADRB2, NR1H4, BFAR, SMAD9, POLL, CAV1, PPP4C, GSTM1
